Pathway figure: Toxic function evaluation in cancer EVs
Paper: Circulating Cancer Stem Cell-Derived Extracellular Vesicles as a Novel Biomarker for Clinical Outcome Evaluation. D. Brocco, et al. J Oncol. 2019;2019:5879616. PMC6885781, F4
Possible Homo sapiens genes, matched automatically to the figure's text: C3, APOB, APOA1, ANXA2, FGA, FGB, FGG, HBB, HP, SERPINA1, HPX, PRDX2, HRNR, JUP, ITIH2, HMCN1, KPRP

Caption: Toxic function evaluation in cancer EVs. The graph represents the Ingenuity Pathway results, providing the related Downstream Regulator analysis of proteins detected in cancer EVs.
